Pentose Phosphate Pathway in Shewanella oneidensis MR-1
Subsystem of OptFlux repository model iSO783, a genome-scale metabolic model of Shewanella oneidensis MR-1. It holds 11 reactions and 10 genes.

1. glucose 6 phosphate dehydrogenase, EC 1.1.1.49
   D Glucose 6 phosphate + NADP+ <-> 6 phospho D glucono 1 5 lactone + H + Nicotinamide adenine dinucleotide phosphate reduced  (cytosol)
   Genes: SO2489

2. 6 phosphogluconolactonase, EC 3.1.1.31
   6 phospho D glucono 1 5 lactone + H2O -> 6 Phospho D gluconate + H  (cytosol)
   Genes: SO2488

3. phosphogluconate dehydrogenase, EC 1.1.1.44
   6 Phospho D gluconate + NADP+ -> CO2 + Nicotinamide adenine dinucleotide phosphate reduced + D Ribulose 5 phosphate  (cytosol)
   Genes: SO1902

4. ribulose 5 phosphate 3 epimerase, EC 5.1.3.1
   D Ribulose 5 phosphate <-> D Xylulose 5 phosphate  (cytosol)
   Genes: SO0292

5. transketolase, EC 2.2.1.1
   alpha D Ribose 5 phosphate + D Xylulose 5 phosphate <-> Glyceraldehyde 3 phosphate + Sedoheptulose 7 phosphate  (cytosol)
   Genes: SO0930

6. transaldolase, EC 2.2.1.2
   Glyceraldehyde 3 phosphate + Sedoheptulose 7 phosphate <-> D Erythrose 4 phosphate + D Fructose 6 phosphate  (cytosol)
   Genes: SO3546

7. transketolase, EC 2.2.1.1
   D Erythrose 4 phosphate + D Xylulose 5 phosphate <-> D Fructose 6 phosphate + Glyceraldehyde 3 phosphate  (cytosol)
   Genes: SO0930

8. Xylulose 5 phosphate phosphoketolase, EC 4.1.2.9
   Phosphate + D Xylulose 5 phosphate -> Acetyl phosphate + Glyceraldehyde 3 phosphate + H2O  (cytosol)
   Genes: SO3542

9. ribose 5 phosphate isomerase, EC 5.3.1.6
   alpha D Ribose 5 phosphate <-> D Ribulose 5 phosphate  (cytosol)
   Genes: SO1150

10. phosphogluconate dehydratase, EC 4.2.1.12
   6 Phospho D gluconate -> 2 Dehydro 3 deoxy D gluconate 6 phosphate + H2O  (cytosol)
   Genes: SO2487

11. 2 dehydro 3 deoxy phosphogluconate aldolase, EC 4.1.2.14
   2 Dehydro 3 deoxy D gluconate 6 phosphate -> Glyceraldehyde 3 phosphate + Pyruvate  (cytosol)
   Genes: SO2486